Reaction: diphosphate + (+)-beta-chamigrene = (2E,6E)-farnesyl diphosphate
Mass and charge balanced.
Compounds:
- diphosphate (MNXM11; chebi:33019), HO7P2, charge -3, SMILES [H]OP(=O)([O-])OP(=O)([O-])[O-]
- (+)-beta-chamigrene (MNXM5340; chebi:61746), C15H24, charge 0, SMILES C=C1CCCC(C)(C)[C@]12CC=C(C)CC2
- (2E,6E)-farnesyl diphosphate (MNXM1363833; chebi:175763), C15H25O7P2, charge -3, SMILES CC(C)=CCC/C(C)=C/CC/C(C)=C/COP(=O)([O-])OP(=O)([O-])[O-]

The same reaction in each source database:
- KEGG: trans,trans-Farnesyl diphosphate <=> (+)-beta-Chamigrene + Diphosphate
- MetaCyc: (2E,6E)-farnesyl diphosphate => (+)-beta-chamigrene + diphosphate
- Rhea: (2E,6E)-farnesyl diphosphate = (+)-beta-chamigrene + diphosphate
- ModelSEED: Farnesyldiphosphate = PPi + H+ + (+)-beta-Chamigrene

Names: (2E,6E)-farnesyl diphosphate lyase (cyclizing, (+)-beta-chamigrene-forming); beta-chamigrene synthase; RXN-8424.c
EC numbers: 4.2.3.78 (beta-chamigrene synthase)
Source identifiers: KEGG R10598, MetaCyc RXN-8424, Rhea 30379, ModelSEED rxn24915
MetaNetX MNXR113925
